# ASIC2
Organism: Homo sapiens
Identifier: Q16515
Protein name: Acid-sensing ion channel 2

Regulation collected from pathway and interaction resources:
1. AR (Androgen receptor) regulates transcription of ASIC2 [HTRIdb; PMID 20610535]
2. Binding partners, no direction known: PICK1 [HINT, HPRD, SPIKE; PMID 11739374, 11802773, 16713569]

Intercellular roles and location: intracellular, ion channel, plasma membrane, receptor, transmembrane, transporter